MNXR172648: cysteine synthase

Reaction: thiosulfate + 3-cyano-L-alanine = cyanide + H(+) + S-sulfo-L-cysteine
Mass and charge balanced.
Compounds:
- thiosulfate (MNXM1094289; chebi:33542), HO3S2, charge -1, SMILES [H]SS(=O)(=O)[O-]
- 3-cyano-L-alanine (MNXM1105116; chebi:77860), C4H6N2O2, charge 0, SMILES N#CC[C@H]([NH3+])C(=O)[O-]
- cyanide (MNXM1107738; chebi:17514), CN, charge -1, SMILES [C-]#N
- H(+) (MNXM1; mnx:PROTON), H, charge 1, SMILES [H+]
- S-sulfo-L-cysteine (MNXM732924; chebi:62225), C3H6NO5S2, charge -1, SMILES [NH3+][C@@H](CSS(=O)(=O)[O-])C(=O)[O-]
EC numbers: 2.5.1.47 (cysteine synthase)

The same reaction in each source database:
- SABIO-RK 14828: Cyanide + S-Sulfo-L-cysteine = 3-Cyano-L-alanine + Thiosulfate
